Stomatal Opening Model (SBML model, repository sybila/biodivine-boolean-models)

Publication: PMID 27542373

Analyzing the long-term behaviors (attractors) of dynamic models of biological systems can provide valuable insight into biological phenotypes and their stability. In this paper we identify the allowed long-term behaviors of a multi-level, 70-node dynamic model of the stomatal opening process in plants. We start by reducing the model’s huge state space. We first reduce unregulated nodes and simple mediator nodes, then simplify the regulatory functions of selected nodes while keeping the model consistent with experimental observations. We perform attractor analysis on the resulting 32-node reduced model by two methods: 1. converting it into a Boolean model, then applying two attractor-finding algorithms; 2. theoretical analysis of the regulatory functions. We further demonstrate the robustness of signal propagation by showing that a large percentage of single-node knockouts does not affect the stomatal opening level. Combining both methods with analysis of perturbation scenarios, we conclude that all nodes except two in the reduced model have a single attractor; and only two nodes can admit oscillations. The multistability or oscillations of these four nodes do not affect the stomatal opening level in any situation. This conclusion applies to the original model as well in all the biologically meaningful cases. In addition, the stomatal opening level is resilient against single-node knockouts. Thus, we conclude that the complex structure of this signal transduction network provides multiple information propagation pathways while not allowing extensive multistability or oscillations, resulting in robust signal propagation. Our innovative combination of methods offers a promising way to analyze multi-level models.

Compartments: extracellular; cytosol

Species
- ABA [extracellular]: symbol S_7; fixed. Abscisic acid
- CO2 [extracellular]: symbol S_20; fixed. Air with ambient carbon dioxide concentration
- RL [extracellular]: symbol S_21; fixed. Red light
- CO2_high [extracellular]: symbol S_24; fixed. Air with high carbon dioxide concentration
- BL [extracellular]: symbol S_27; fixed. Blue light
- Kv [cytosol]: symbol S_1; initial 0; levels 0-1. vacuolar K+ concentration
- PLC [cytosol]: symbol S_2; initial 0; levels 0-1. Phospholipase C Gene: PLC1/ PLC2 UniProt ID: Q39032/ Q39033 Gene ID: 835981/ 819999
- CaATPase [cytosol]: symbol S_3; initial 0; levels 0-1. Ca2+-ATPases and Ca2+/H+ antiporters responsible for Ca2+ efflux from the cytosol
- PK_3 [cytosol]: symbol S_4; initial 0; levels 0-1. a serine/threonine protein kinase that directly phosphorylates the plasma membrane H-ATPase o denote node levels in this model, similar to a multi-level model, the number represents the level of the node, in this case PK.
- Kout [cytosol]: symbol S_5; initial 0; levels 0-1. K+ outward channels at plasma membrane
- AnionCh_high [cytosol]: symbol S_6; initial 0; levels 0-1. Higher levels of anion efflux channels at the plasma membrane
- carbfix [cytosol]: symbol S_8; initial 0; levels 0-1. Light-independent reactions of photosynthesis
- phph [cytosol]: symbol S_9; initial 0; levels 0-1. Light-dependent reactions of photosynthesis
- FFA [cytosol]: symbol S_10; initial 0; levels 0-1. Free Fatty Acids
- AnionCh [cytosol]: symbol S_11; initial 0; levels 0-1. Anion efflux channels at the plasma membrane
- phph_high [cytosol]: symbol S_12; initial 0; levels 0-1. Higher levels of light-dependent reactions of photosynthesis
- HATPase_2 [cytosol]: symbol S_13; initial 0; levels 0-1. 14-3-3 protein bound H+-ATPase
- Cac [cytosol]: symbol S_14; initial 0; levels 0-1. Cytosolic Ca2+ concentration
- CaR [cytosol]: symbol S_15; initial 0; levels 0-1. Ca2+ release from intracellular stores
- HATPase_1 [cytosol]: symbol S_16; initial 0; levels 0-1. 14-3-3 protein bound H+-ATPase To denote node levels in this model, similar to a multi-level model, the number represents the level of the node, in this case HATPase.
- carbfix_high [cytosol]: symbol S_17; initial 0; levels 0-1. Higher levels of light-independent reactions of photosynthesis
- Ci [cytosol]: symbol S_18; initial 0; levels 0-1. Intercellular CO2 concentration
- PMV_pos  [cytosol]: symbol S_19; initial 0; levels 0-1. Positive Plasma Membrane Voltage
- PLA2 [cytosol]: symbol S_22; initial 0; levels 0-1. Phospholipase A2β Gene: PLA2-β UniProt ID: Q8GZB4 Gene ID: ID: 816488
- ROS [cytosol]: symbol S_23; initial 0; levels 0-1. Reactive oxygen species
- Kin [cytosol]: symbol S_25; initial 0; levels 0-1. K+ inward channels at the plasma
- PK_1 [cytosol]: symbol S_26; initial 0; levels 0-1. a serine/threonine protein kinase that directly phosphorylates the plasma membrane H-ATPase To denote node levels in this model, similar to a multi-level model, the number represents the level of the node, in this case PK.
- SO_3 [cytosol]: symbol S_28; initial 0; levels 0-1. Stomatal opening
- SO_1 [cytosol]: symbol S_29; initial 0; levels 0-1. Stomatal opening
- KEV [cytosol]: symbol S_30; initial 0; levels 0-1. K+ efflux from the vacuole to the cytosol
- Kc [cytosol]: symbol S_31; initial 0; levels 0-1. cytosolic K+ concentration
- MCPS [cytosol]: symbol S_32; initial 0; levels 0-1. Mesophyll cell photosynthesis
- SO_2 [cytosol]: symbol S_33; initial 0; levels 0-1. Stomatal opening
- PP1cc_3 [cytosol]: symbol S_34; initial 0; levels 0-1. The catalytic subunit of type 1 phosphatase located in the cytosol To denote node levels in this model, similar to a multi-level model, the number represents the level of the node, in this case PP1cc.
- CaIc [cytosol]: symbol S_35; initial 0; levels 0-1. Inward Ca2+ permeable channels
- PP1cc_1 [cytosol]: symbol S_36; initial 0; levels 0-1. The catalytic subunit of type 1 phosphatase located in the cytosol To denote node levels in this model, similar to a multi-level model, the number represents the level of the node, in this case PP1cc.
- NO [cytosol]: symbol S_37; initial 0; levels 0-1. Nitric oxide
- PMV_neg [cytosol]: symbol S_38; initial 0; levels 0-1. Negative Plasma Membrane Voltage
- PLD [cytosol]: symbol S_39; initial 0; levels 0-1. Phospholipase D
- MCPS_high [cytosol]: symbol S_40; initial 0; levels 0-1. Higher levels of mesophyll cell photosynthesis
- sucrose [cytosol]: symbol S_41; initial 0; levels 0-1. Disaccharide made of glucose and fructose, produced by plants
- ABI1 [cytosol]: symbol S_42; initial 0; levels 0-1. 2C-type protein phosphatase Gene: ABI1 UniProtID: P49597 Gene ID: 828714
- Ci_sup [cytosol]: symbol S_43; initial 0; levels 0-1. Intercellular CO2 concentration
- HATPase_3 [cytosol]: symbol S_44; initial 0; levels 0-1. 14-3-3 protein bound H+-ATPase
- phot1_complex [cytosol]: symbol S_45; initial 0; levels 0-1. Protein: 14-3-3-like protein GF14 lambda 14-3-3 protein bound phototropin 1 Gene ID: P48349 Gene: GRF6 Protein: Phototropin-1 Gene: PHOT1 Gene ID: 823721
- PP1cc_2 [cytosol]: symbol S_46; initial 0; levels 0-1. The catalytic subunit of type 1 phosphatase located in the cytosol To denote node levels in this model, similar to a multi-level model, the number represents the level of the node, in this case PP1cc.
- PLD_high [cytosol]: symbol S_47; initial 0; levels 0-1. Higher levels of phospholipase D
- Cac_high [cytosol]: symbol S_48; initial 0; levels 0-1. Higher levels of cytosolic Ca2+ concentration
- PK_2 [cytosol]: symbol S_49; initial 0; levels 0-1. a serine/threonine protein kinase that directly phosphorylates the plasma membrane H-ATPase o denote node levels in this model, similar to a multi-level model, the number represents the level of the node, in this case PK.

Logical rules
- Kv [cytosol]: level 1 if S_31 = 1; otherwise 0
   inputs: Kc [cytosol] (activates)
   Kc activates Kv.
- PLC [cytosol]: level 1 if S_7 = 1 and S_14 = 1 or S_27 = 1; otherwise 0
   inputs: ABA [extracellular] (activates), Cac [cytosol] (activates), BL [extracellular] (activates)
   ABA in conjunction with Cac activates PLC. BL activates PLC.
- CaATPase [cytosol]: level 1 if S_14 = 1; otherwise 0
   inputs: Cac [cytosol] (activates)
   Cac activates CaATPase.
- PK_3 [cytosol]: level 1 if S_36 = 1 and (S_34 = 1 and S_18 = 1 and not (S_46 = 1) and not (S_43 = 1) or S_46 = 1 and not (S_34 = 1) and not (S_18 = 1) and not (S_43 = 1) or S_34 = 1 and S_43 = 1 and not (S_46 = 1) and not (S_18 = 1)); otherwise 0
   inputs: PP1cc_1 [cytosol] (activates), PP1cc_3 [cytosol] (dual effect), PP1cc_2 [cytosol] (dual effect), Ci [cytosol] (dual effect), Ci_sup [cytosol] (dual effect)
   PP1cc_1 is a positive regulators of PK_1 when specific combinations of each PP1cc are met.
- Kout [cytosol]: level 1 if S_19 = 1 and (not (S_23 = 1) or not (S_37 = 1) or S_7 = 1 or S_18 = 1 and S_43 = 1 or not (S_10 = 1)); otherwise 0
   inputs: PMV_pos  [cytosol] (activates), ABA [extracellular] (activates), NO [cytosol] (inhibits), ROS [cytosol] (inhibits), Ci [cytosol] (activates), FFA [cytosol] (activates), Ci_sup [cytosol] (activates)
   PMV_pos activates Kout when one of the following conditions is met: ci and Ci_sup are active, ABA is active, ROS is inactive, NO is inactive, or FFA is inactive.
- AnionCh_high [cytosol]: level 1 if S_18 = 1 and S_43 = 1 or S_7 = 1 and not (S_42 = 1) or S_48 = 1 and not (S_42 = 1); otherwise 0
   inputs: ABA [extracellular] (activates), Ci [cytosol] (activates), Cac_high [cytosol] (activates), ABI1 [cytosol] (inhibits), Ci_sup [cytosol] (activates)
   ABA and Cac_high activates AnionCh_high. Ci activates AnionCh_high when Ci_sup is active. ABI1 inhibits AnionCh_high and is dominant to ABA and Cac_high.
- carbfix [cytosol]: level 1 if S_18 = 1 and S_9 = 1 or S_20 = 1 and S_9 = 1; otherwise 0
   inputs: phph [cytosol] (activates), CO2 [extracellular] (activates), Ci [cytosol] (activates)
   CO2 and Ci actvate carbfix when phph is active.
- phph [cytosol]: level 1 if S_27 = 1 or S_21 = 1; otherwise 0
   inputs: BL [extracellular] (activates), RL [extracellular] (activates)
   BL and RL activate phph.
- FFA [cytosol]: level 1 if S_22 = 1; otherwise 0
   inputs: PLA2 [cytosol] (activates)
   PLA2 activates FFA.
- AnionCh [cytosol]: level 1 if S_43 = 1 and not (S_45 = 1) and not (S_27 = 1) and not (S_7 = 1) and not (S_42 = 1) and not (S_48 = 1) or S_7 = 1 and (not (S_42 = 1) and (S_18 = 1 or S_43 = 1) or S_42 = 1 and not (S_45 = 1) and not (S_27 = 1) or not (S_18 = 1) and not (S_42 = 1) and not (S_48 = 1) and not (S_43 = 1)) and not (S_42 = 1 or S_42 = 1 and (S_45 = 1 or S_18 = 1) and not (S_27 = 1) and not (S_48 = 1)) or S_42 = 1 and not (S_45 = 1) and not (S_27 = 1) and not (S_7 = 1) or S_18 = 1 and not (S_45 = 1) and not (S_27 = 1) and not (S_7 = 1) and not (S_42 = 1) and not (S_48 = 1) and not (S_43 = 1) or S_18 = 1 and S_43 = 1 or S_7 = 1 and S_42 = 1 and (not (S_45 = 1) and not (S_27 = 1) and not (S_48 = 1) or not (S_45 = 1) and not (S_27 = 1)) or S_18 = 1 and not (S_45 = 1) and not (S_27 = 1) and not (S_48 = 1) and not (S_43 = 1) and S_7 = 1 and S_42 = 1 or S_48 = 1 and not (S_42 = 1) or not (S_45 = 1 or S_7 = 1 or S_27 = 1 or S_18 = 1 or S_42 = 1 or S_48 = 1 or S_43 = 1); otherwise 0
   inputs: phot1_complex [cytosol] (dual effect), ABA [extracellular] (dual effect), BL [extracellular] (inhibits), Ci [cytosol] (dual effect), ABI1 [cytosol] (dual effect), Cac_high [cytosol] (dual effect), Ci_sup [cytosol] (dual effect)
   Cac-high, Ci, Ci_sup, and ABA are positive regulators of AnionCh. ABI1 and BL is a negative regulator of AnionCh. In order to correctly simulate "OR NOT" relationships (ex, Ci AND Ci_sup OR NOT Cac_high) in Cell Collective, additional positive and negative relationships have been added. The original Boolean equation reads as follows: ((((Cac_high ∨ ABA) ∧ ¬ABI1) ∨ (Ci ∧ Ci_sup)) ∨ (¬(((Cac_high ∨ ABA) ∧ ¬ABI1) ∨ (Ci ∧ Ci_sup)) ∧ ¬(phot1_complex ∨ BL)))
- phph_high [cytosol]: level 1 if S_21 = 1 and S_27 = 1; otherwise 0
   inputs: BL [extracellular] (activates), RL [extracellular] (activates)
   Red light activates phph_high when BL is active.
- HATPase_2 [cytosol]: level 1 if S_10 = 1 and S_26 = 1 and S_12 = 1 and S_49 = 1 and not (S_4 = 1) and not (S_48 = 1) or S_22 = 1 and S_9 = 1 and S_49 = 1 and not (S_26 = 1) and not (S_10 = 1) and not (S_4 = 1) and not (S_48 = 1) or S_10 = 1 and S_26 = 1 and not (S_9 = 1) and not (S_4 = 1) and not (S_49 = 1) and not (S_48 = 1) or S_10 = 1 and S_9 = 1 and S_49 = 1 and not (S_26 = 1) and not (S_4 = 1) and not (S_48 = 1) or S_22 = 1 and S_26 = 1 and S_9 = 1 and S_4 = 1 and S_49 = 1 and not (S_10 = 1) and not (S_48 = 1) or S_10 = 1 and S_26 = 1 and S_9 = 1 and S_12 = 1 and S_4 = 1 and S_49 = 1 and not (S_48 = 1) or S_22 = 1 and S_26 = 1 and not (S_9 = 1) and not (S_10 = 1) and not (S_4 = 1) and not (S_49 = 1) and not (S_48 = 1) or S_10 = 1 and S_26 = 1 and S_9 = 1 and S_4 = 1 and S_49 = 1 and not (S_48 = 1) or S_22 = 1 and S_26 = 1 and S_12 = 1 and S_49 = 1 and not (S_10 = 1) and not (S_4 = 1) and not (S_48 = 1); otherwise 0
   inputs: PK_1 [cytosol] (dual effect), phph [cytosol] (dual effect), FFA [cytosol] (dual effect), phph_high [cytosol] (activates), PLA2 [cytosol] (activates), Cac_high [cytosol] (inhibits), PK_3 [cytosol] (dual effect), PK_2 [cytosol] (dual effect)
   FFA and PLA2 are positive regulators of HATPase_2. FFA and PLA2 activate HATPase_2 when certain conditions or PK_2, PK_3, PK_1, and phph are met. Cac_high inhibits HATPase_2 and is dominant to FFA and PLA2.
- Cac [cytosol]: level 1 if S_15 = 1 and not (S_3 = 1) or S_35 = 1 and not (S_3 = 1) or S_7 = 1; otherwise 0
   inputs: CaIc [cytosol] (activates), ABA [extracellular] (activates), CaR [cytosol] (activates), CaATPase [cytosol] (inhibits)
   ABA activates Cac. CaATPase inhibits Cac and is dominant to CalC and CaR. Calc activates Cac. CaR activates Cac.
- CaR [cytosol]: level 1 if S_37 = 1 or S_2 = 1; otherwise 0
   inputs: NO [cytosol] (activates), PLC [cytosol] (activates)
   NO activates CaR. PLC activates CaR.
- HATPase_1 [cytosol]: level 1 if S_22 = 1 and (S_26 = 1 and S_9 = 1 and S_4 = 1 and S_49 = 1 and not (S_10 = 1) or S_26 = 1 and S_9 = 1 and not (S_10 = 1) and not (S_4 = 1) and not (S_49 = 1) or S_26 = 1 and S_4 = 1 and not (S_10 = 1) and not (S_49 = 1) or S_26 = 1 and S_49 = 1 and not (S_10 = 1) or S_9 = 1 and S_4 = 1 and S_49 = 1 and not (S_26 = 1) and not (S_10 = 1)) and not (S_48 = 1) or S_10 = 1 and (S_26 = 1 and S_49 = 1 and not (S_4 = 1) or S_9 = 1 and S_4 = 1 and S_49 = 1 and not (S_26 = 1) or S_26 = 1 and S_4 = 1 and not (S_49 = 1) or S_26 = 1 and S_9 = 1 and not (S_49 = 1) or S_26 = 1 and S_4 = 1 and S_49 = 1) and not (S_48 = 1); otherwise 0
   inputs: PK_1 [cytosol] (dual effect), phph [cytosol] (activates), FFA [cytosol] (dual effect), PLA2 [cytosol] (activates), Cac_high [cytosol] (inhibits), PK_3 [cytosol] (dual effect), PK_2 [cytosol] (dual effect)
   FFA and PLA2 are positive regulators of HATPase_1. FFA and PLA2 activate HATPase_1 when certain conditions of PK_2, PK_3, PK_1, and phph are met. Cac_high inhibits HATPase_1 and is dominant to FFA and PLA2.
- carbfix_high [cytosol]: level 1 if S_20 = 1 and S_12 = 1 or S_18 = 1 and S_12 = 1; otherwise 0
   inputs: CO2 [extracellular] (activates), Ci [cytosol] (activates), phph_high [cytosol] (activates)
   Ci and CO2 activate carbfix_high when phph_high is active.
- Ci [cytosol]: level 1 if S_20 = 1 and (S_24 = 1 or not (S_24 = 1) and not (S_17 = 1) and not (S_40 = 1)); otherwise 0
   inputs: CO2_high [extracellular] (dual effect), CO2 [extracellular] (activates), carbfix_high [cytosol] (inhibits), MCPS_high [cytosol] (inhibits)
   CO2 activates Ci either when CO2_high is active or when carbfix_high, CO2_high, and MCPS_high is inactive.
- PMV_pos  [cytosol]: level 1 if S_19 = 1 and (S_48 = 1 and S_11 = 1 and (S_13 = 1 or S_16 = 1 or S_44 = 1) or S_30 = 1 and S_11 = 1 and (S_13 = 1 or S_16 = 1 or S_44 = 1)) and not (S_38 = 1) or S_11 = 1 and (S_30 = 1 and not (S_13 = 1) and not (S_48 = 1) and not (S_16 = 1) and not (S_44 = 1) or not (S_13 = 1) and not (S_16 = 1) and not (S_44 = 1) and S_48 = 1 or S_19 = 1 and not (S_13 = 1) and not (S_38 = 1) and not (S_48 = 1) and not (S_16 = 1) and not (S_44 = 1)) or S_19 = 1 and (not (S_13 = 1) and not (S_30 = 1) and not (S_48 = 1) and not (S_16 = 1) and not (S_44 = 1) or S_30 = 1 and (S_13 = 1 or S_16 = 1 or S_44 = 1) or S_48 = 1 and (S_13 = 1 or S_16 = 1 or S_44 = 1)) and not (S_11 = 1 or S_38 = 1) or S_48 = 1 and not (S_13 = 1) and not (S_16 = 1) and not (S_44 = 1) and not (S_11 = 1 or S_38 = 1) or S_30 = 1 and not (S_13 = 1) and not (S_16 = 1) and not (S_44 = 1) and not (S_11 = 1 or S_38 = 1); otherwise 0
   inputs: PMV_pos  [cytosol] (activates), HATPase_2 [cytosol] (dual effect), KEV [cytosol] (dual effect), PMV_neg [cytosol] (inhibits), Cac_high [cytosol] (dual effect), HATPase_1 [cytosol] (dual effect), HATPase_3 [cytosol] (dual effect), AnionCh [cytosol] (dual effect)
   In order to correctly simulate "OR NOT" relationships (ex, PMV_neg or not PMV_pos) in Cell Collective, additional positive and negative relationships have been added. The original Boolean equation reads as follows:( not (HATPase_1 or HATPase_2 or HATPase_3) and (((AnionCh and PMV_neg) and (Cac_high or KEV)) or (not (AnionCh and PMV_neg) and not PMV_neg and PMV_pos) or (not (AnionCh and PMV_neg) and (not PMV_pos and not PMV_neg) and (Cac_high or KEV)))) or ((HATPase_1 or HATPase_2 or HATPase_3) and (not (AnionCh and PMV_neg)) and not PMV_neg and PMV_pos and (Cac_high or KEV)).
- PLA2 [cytosol]: level 1 if S_27 = 1 or S_21 = 1 or S_45 = 1; otherwise 0
   inputs: phot1_complex [cytosol] (activates), BL [extracellular] (activates), RL [extracellular] (activates)
   BL, RL, and phot1_complex are positive regulators of PLA2.
- ROS [cytosol]: level 1 if S_9 = 1 and S_39 = 1 and not (S_42 = 1); otherwise 0
   inputs: phph [cytosol] (activates), ABI1 [cytosol] (inhibits), PLD [cytosol] (activates)
   phph in conjunction with PDL, when ABl1 is inactive, activates ROS.
- Kin [cytosol]: level 1 if S_10 = 1 and (not (S_18 = 1) or not (S_43 = 1)) and S_38 = 1 or S_38 = 1 and S_43 = 1 and not (S_7 = 1) and not (S_18 = 1) and not (S_10 = 1) and not (S_48 = 1) or S_7 = 1 and (not (S_18 = 1) or not (S_43 = 1)) and S_38 = 1 or S_38 = 1 and not (S_7 = 1) and not (S_10 = 1) and not (S_48 = 1) and not (S_43 = 1); otherwise 0
   inputs: PMV_neg [cytosol] (activates), ABA [extracellular] (dual effect), FFA [cytosol] (dual effect), Ci [cytosol] (dual effect), Cac_high [cytosol] (inhibits), Ci_sup [cytosol] (dual effect)
   FFA, ABA, PMV_neg activate Kin when certain conditions with Ci, Ci_sup, Cac_high, ABA, and PMV_neg are met. In order to correctly simulate "OR NOT" relationships (ex, FFA or not Cac_high) in Cell Collective, additional positive and negative relationships have been added. The original Boolean equation reads as follows: (FFA or not Cac_high or ABA) and (not (Ci and Ci_sup))and PMV_neg.
- PK_1 [cytosol]: level 1 if S_36 = 1 and (not (S_46 = 1) or S_46 = 1 and not (S_34 = 1)) and not (S_43 = 1 or S_18 = 1) or S_46 = 1 and S_34 = 1 and not (S_36 = 1) and not (S_43 = 1 or S_18 = 1) or S_18 = 1 and S_36 = 1 and S_46 = 1 and not (S_34 = 1) and not (S_43 = 1) or S_43 = 1 and (S_36 = 1 and S_34 = 1 and not (S_46 = 1) or S_36 = 1 and S_46 = 1 and not (S_34 = 1)) and not (S_18 = 1); otherwise 0
   inputs: PP1cc_1 [cytosol] (dual effect), PP1cc_3 [cytosol] (dual effect), PP1cc_2 [cytosol] (dual effect), Ci [cytosol] (dual effect), Ci_sup [cytosol] (dual effect)
   Ci and Ci_sup are negative regulators of PK_1 and are dominant to The PP1cc's. PP1cc_1 and PP1cc_2 are positive regulators of PK_1 when specific combinations of each PP1cc are met. Ci and Ci_sup can activate PK_1 when specific conditions of PP1cc are met.
- SO_3 [cytosol]: level 1 if S_44 = 1 and S_1 = 1; otherwise 0
   inputs: HATPase_3 [cytosol] (activates), Kv [cytosol] (activates)
   HATPase_1 activates SO_1 when Kv is active.
- SO_1 [cytosol]: level 1 if S_16 = 1 and S_1 = 1; otherwise 0
   inputs: HATPase_1 [cytosol] (activates), Kv [cytosol] (activates)
   HATPase_1 activates SO_1 when Kv is active.
- KEV [cytosol]: level 1 if S_48 = 1 and S_1 = 1; otherwise 0
   inputs: Cac_high [cytosol] (activates), Kv [cytosol] (activates)
   Cac_high in conjunction with Kv activates KEV.
- Kc [cytosol]: level 1 if S_16 = 1 and (S_1 = 1 and S_30 = 1 or S_25 = 1) and not (S_5 = 1) or S_44 = 1 and (S_30 = 1 and S_1 = 1 or S_25 = 1) and not (S_11 = 1 or S_5 = 1 or S_6 = 1) or S_44 = 1 and (S_13 = 1 and S_30 = 1 and S_11 = 1 and S_1 = 1 or S_25 = 1 and S_13 = 1 and S_11 = 1) and not (S_5 = 1 or S_6 = 1) or S_13 = 1 and (S_25 = 1 or S_30 = 1 and S_1 = 1) and not (S_11 = 1 or S_5 = 1 or S_6 = 1); otherwise 0
   inputs: Kin [cytosol] (activates), HATPase_2 [cytosol] (activates), KEV [cytosol] (activates), HATPase_1 [cytosol] (activates), AnionCh_high [cytosol] (inhibits), HATPase_3 [cytosol] (activates), AnionCh [cytosol] (dual effect), Kv [cytosol] (activates), Kout [cytosol] (inhibits)
   HATPase_1, HATPase_2, and HATPase_3 activate Kc when Kin or Kv and KEV are active. HATPase also activates Kc when AnionCh, HATPase_2, and KEV are active or when AnionCh and HATPase_2 and Kin is active. Kout inhibits Kc and is dominant to HATPase_1, HATPase_2, and HATPase_3. AnionCh_high inhibits Kc and is dominant to HATPase_2 and HATPase_3. AnionCh can either inhibit or activate Kc depending on certain conditions.
- MCPS [cytosol]: level 1 if S_18 = 1 and (S_27 = 1 or S_21 = 1) or S_43 = 1 and (S_27 = 1 or S_21 = 1); otherwise 0
   inputs: BL [extracellular] (activates), Ci [cytosol] (activates), RL [extracellular] (activates), Ci_sup [cytosol] (activates)
   Ci and Ci_sup activate MCPS when either BL or RL is active.
- SO_2 [cytosol]: level 1 if S_13 = 1 and S_1 = 1 or S_41 = 1 and not (S_1 = 1); otherwise 0
   inputs: HATPase_2 [cytosol] (activates), sucrose [cytosol] (activates), Kv [cytosol] (activates)
   HATPase_1 activates SO_1 when Kv is active.
- PP1cc_3 [cytosol]: level 1 if S_27 = 1 and S_39 = 1 and not (S_47 = 1) or S_47 = 1 and not (S_45 = 1) and not (S_27 = 1) or S_45 = 1 and S_39 = 1 and not (S_47 = 1) or not (S_45 = 1 or S_27 = 1 or S_39 = 1 or S_47 = 1); otherwise 0
   inputs: phot1_complex [cytosol] (dual effect), BL [extracellular] (dual effect), PLD [cytosol] (activates), PLD_high [cytosol] (activates)
   PLD_high activates PP1cc_2 when BL and photo1_complex are inactive. BL and photo1_complex activates PP1cc_2 when PLD is active and PLD_high are inactive. In order to correctly simulate "OR NOT" relationships (ex, Ci AND Ci_sup OR NOT Cac_high) in Cell Collective, additional positive and negative relationships have been added. The original Boolean equation reads as follows: (not (phot1_complex or BL)and not (PLD and not PLD_high)) or ((phot1_complex or BL) and PLD and not PLD_high).
- CaIc [cytosol]: level 1 if S_38 = 1 or S_23 = 1; otherwise 0
   inputs: PMV_neg [cytosol] (activates), ROS [cytosol] (activates)
   ROS activates Calc. PMV-neg activates Calc.
- PP1cc_1 [cytosol]: level 1 if S_27 = 1 or S_45 = 1; otherwise 0
   inputs: phot1_complex [cytosol] (activates), BL [extracellular] (activates)
   BL or photo1_complex activates PP1cc1.
- NO [cytosol]: level 1 if S_9 = 1 and S_23 = 1; otherwise 0
   inputs: phph [cytosol] (activates), ROS [cytosol] (activates)
   phph in conjunction with ROS activates NO.
- PMV_neg [cytosol]: level 1 if S_16 = 1 and (not (S_19 = 1) or S_38 = 1 and S_11 = 1) and not (S_30 = 1 or S_48 = 1) or S_13 = 1 and (S_38 = 1 and S_11 = 1 or not (S_19 = 1)) and not (S_30 = 1 or S_48 = 1) or S_38 = 1 and (not (S_19 = 1) and not (S_13 = 1) and not (S_30 = 1) and not (S_48 = 1) and not (S_16 = 1) and not (S_11 = 1) and not (S_44 = 1) or not (S_48 = 1) and (S_13 = 1 or S_16 = 1 or S_44 = 1) or S_48 = 1 and (S_13 = 1 or S_16 = 1 or S_44 = 1) or S_19 = 1 and not (S_13 = 1) and not (S_30 = 1) and not (S_48 = 1) and not (S_16 = 1) and not (S_44 = 1) and not (S_11 = 1)) and not (S_11 = 1) or S_44 = 1 and (S_38 = 1 and S_11 = 1 or not (S_19 = 1)) and not (S_30 = 1 or S_48 = 1); otherwise 0
   inputs: PMV_pos  [cytosol] (dual effect), HATPase_2 [cytosol] (dual effect), KEV [cytosol] (inhibits), PMV_neg [cytosol] (activates), Cac_high [cytosol] (dual effect), HATPase_1 [cytosol] (dual effect), AnionCh [cytosol] (dual effect), HATPase_3 [cytosol] (dual effect)
   In order to correctly simulate "OR NOT" relationships (ex, PMV_neg or not PMV_pos) in Cell Collective, additional positive and negative relationships have been added. The original Boolean equation reads as follows: ((HATPase_1 or HATPase_2 or HATPase_3) and (((AnionCh and PMV_neg) and not (Cac_high or KEV)) or (not (AnionCh and PMV_neg) and ((PMV_neg) or ((not PMV_pos and not PMV_neg) and not (Cac_high or KEV)))))) or (not (HATPase_1 or HATPase_2 or HATPase_3) and (not (AnionCh and PMV_neg))and PMV_neg and not (Cac_high or KEV))
- PLD [cytosol]: level 1 if S_7 = 1 or S_37 = 1; otherwise 0
   inputs: ABA [extracellular] (activates), NO [cytosol] (activates)
   ABA activates PLD. NO activates PLD.
- MCPS_high [cytosol]: level 1 if S_18 = 1 and S_27 = 1 and S_21 = 1 or S_43 = 1 and S_27 = 1 and S_21 = 1; otherwise 0
   inputs: BL [extracellular] (activates), Ci [cytosol] (activates), RL [extracellular] (activates), Ci_sup [cytosol] (activates)
   Ci and Ci_sup activate MCPS_high when either BL or RL is active.
- sucrose [cytosol]: level 1 if S_39 = 1 and not (S_7 = 1); otherwise 0
   inputs: ABA [extracellular] (inhibits), PLD [cytosol] (activates)
   PLD activates sucrose. ABA inhibits sucrose and is dominant to PLD.
- ABI1 [cytosol]: level 1 if not (S_7 = 1); otherwise 0
   inputs: ABA [extracellular] (inhibits)
   ABA inhibits ABl1.
- Ci_sup [cytosol]: level 1 if S_20 = 1 and (S_24 = 1 or S_17 = 1 or S_40 = 1); otherwise 0
   inputs: CO2_high [extracellular] (activates), CO2 [extracellular] (activates), carbfix_high [cytosol] (activates), MCPS_high [cytosol] (activates)
   CO2 activates Ci_sup when carbfix_high, CO2_high, or MCPS_high is active.
- HATPase_3 [cytosol]: level 1 if S_10 = 1 and S_26 = 1 and S_9 = 1 and S_4 = 1 and not (S_48 = 1 or S_9 = 1 and not (S_12 = 1)) or S_10 = 1 and S_12 = 1 and S_4 = 1 and S_49 = 1 and not (S_26 = 1) and not (S_22 = 1) and not (S_48 = 1) or S_10 = 1 and S_26 = 1 and S_9 = 1 and S_49 = 1 and not (S_4 = 1) and not (S_12 = 1 or S_48 = 1) or S_22 = 1 and S_26 = 1 and S_9 = 1 and not (S_10 = 1) and not (S_4 = 1) and not (S_49 = 1) and not (S_48 = 1) or S_22 = 1 and S_26 = 1 and S_4 = 1 and not (S_10 = 1) and not (S_49 = 1) and not (S_48 = 1) or S_10 = 1 and S_26 = 1 and S_9 = 1 and not (S_12 = 1) and not (S_49 = 1) and not (S_48 = 1) or S_22 = 1 and S_49 = 1 and (not (S_26 = 1) or not (S_4 = 1)) and not (S_12 = 1 or S_48 = 1 or S_9 = 1 and not (S_12 = 1)) or S_22 = 1 and S_26 = 1 and S_9 = 1 and S_49 = 1 and not (S_10 = 1) and not (S_4 = 1) and not (S_12 = 1 or S_48 = 1) or S_22 = 1 and S_12 = 1 and S_49 = 1 and not (S_26 = 1) and not (S_10 = 1) and not (S_4 = 1) and not (S_48 = 1) or S_10 = 1 and S_49 = 1 and not (S_4 = 1) and not (S_12 = 1 or S_48 = 1 or S_9 = 1 and not (S_12 = 1)) or S_22 = 1 and S_26 = 1 and S_9 = 1 and S_49 = 1 and not (S_12 = 1 or S_48 = 1 or S_9 = 1 and not (S_12 = 1)) or S_22 = 1 and S_26 = 1 and S_9 = 1 and not (S_4 = 1) and not (S_49 = 1) and not (S_12 = 1 or S_48 = 1 or S_9 = 1 and not (S_12 = 1)) or S_10 = 1 and S_26 = 1 and S_4 = 1 and not (S_48 = 1 or S_9 = 1 and not (S_12 = 1)) or S_10 = 1 and S_12 = 1 and S_49 = 1 and not (S_26 = 1) and not (S_4 = 1) and not (S_48 = 1) or S_10 = 1 and S_26 = 1 and S_9 = 1 and not (S_4 = 1) and not (S_49 = 1) and not (S_48 = 1 or S_9 = 1 and not (S_12 = 1)) or S_10 = 1 and S_4 = 1 and S_49 = 1 and not (S_12 = 1 or S_48 = 1 or S_9 = 1 and not (S_12 = 1)) or S_22 = 1 and S_26 = 1 and S_4 = 1 and not (S_12 = 1 or S_48 = 1 or S_9 = 1 and not (S_12 = 1)) or S_22 = 1 and S_4 = 1 and S_49 = 1 and not (S_48 = 1 or S_9 = 1 and not (S_12 = 1)); otherwise 0
   inputs: PK_1 [cytosol] (dual effect), phph [cytosol] (dual effect), FFA [cytosol] (dual effect), phph_high [cytosol] (dual effect), PLA2 [cytosol] (dual effect), Cac_high [cytosol] (inhibits), PK_3 [cytosol] (dual effect), PK_2 [cytosol] (dual effect)
   FFA and PLA2 are positive regulators of HATPase_3. FFA and PLA2 activate HATPase_3 when certain conditions or PK_2, PK_3, PK_1, phph and phph_high are met. Cac_high inhibits HATPase_3 and is dominant to FFA and PLA2.
- phot1_complex [cytosol]: level 1 if S_27 = 1; otherwise 0
   inputs: BL [extracellular] (activates)
   BL activates phot1_complex.
- PP1cc_2 [cytosol]: level 1 if S_39 = 1 and not (S_45 = 1) and not (S_27 = 1) and not (S_47 = 1) or S_45 = 1 and not (S_39 = 1) and not (S_47 = 1) or S_27 = 1 and not (S_39 = 1) and not (S_47 = 1) or not (S_45 = 1 or S_27 = 1 or S_39 = 1 or S_47 = 1); otherwise 0
   inputs: phot1_complex [cytosol] (dual effect), BL [extracellular] (dual effect), PLD [cytosol] (dual effect), PLD_high [cytosol] (inhibits)
   BL and photo1_complex activates PP1cc_2 when PLD is inactive. PLD_high inhibits PP1cc_2 and is dominant to BL, photo1_complex, and PLD. PLD_high activates PP1cc_2 when BL or photo1_complex are inactive. In order to correctly simulate "OR NOT" relationships (ex, Ci AND Ci_sup OR NOT Cac_high) in Cell Collective, additional positive and negative relationships have been added. The original Boolean equation reads as follows: ((phot1_complex or BL)and not PLD and not PLD_high) or (not (phot1_complex or BL)and not PLD_high).
- PLD_high [cytosol]: level 1 if S_7 = 1 and S_37 = 1; otherwise 0
   inputs: ABA [extracellular] (activates), NO [cytosol] (activates)
   ABA activates PLD_high when NO is active.
- Cac_high [cytosol]: level 1 if S_15 = 1 and S_7 = 1 and not (S_3 = 1) or S_35 = 1 and S_7 = 1 and not (S_3 = 1); otherwise 0
   inputs: CaIc [cytosol] (activates), ABA [extracellular] (activates), CaR [cytosol] (activates), CaATPase [cytosol] (inhibits)
   CalC and CaR activate Cac_high when ABA is active. CaATPase inhibits Cac_high and is dominant to CalC and CaR.
- PK_2 [cytosol]: level 1 if S_34 = 1 and not (S_36 = 1) and not (S_46 = 1) and not (S_43 = 1 or S_18 = 1) or S_36 = 1 and S_18 = 1 and not (S_46 = 1) and not (S_43 = 1) or S_43 = 1 and (S_36 = 1 and not (S_34 = 1) and not (S_46 = 1) or S_34 = 1 and S_46 = 1 and not (S_36 = 1) or S_36 = 1 and S_46 = 1 and not (S_34 = 1)) and not (S_18 = 1) or S_46 = 1 and (not (S_36 = 1) and not (S_34 = 1) or S_36 = 1 and S_34 = 1 or S_36 = 1 and not (S_34 = 1)) and not (S_43 = 1 or S_18 = 1) or not (S_36 = 1 or S_34 = 1 or S_46 = 1 or S_18 = 1 or S_43 = 1); otherwise 0
   inputs: PP1cc_1 [cytosol] (dual effect), PP1cc_3 [cytosol] (dual effect), PP1cc_2 [cytosol] (dual effect), Ci [cytosol] (dual effect), Ci_sup [cytosol] (dual effect)
   PP1cc_1 and PP1cc_2 are positive regulators of PK_1 when specific combinations of each PP1cc are met. Ci and Ci_sup can activate PK_1 when specific conditions of PP1cc are met. Ci and Ci_sup are negative regulators of PK_1 and are dominant to The PP1cc's.